# Targets of NPR1

Organism: Saccharomyces cerevisiae S288C
Source: Saccharomyces Genome Database

Repressed targets (2):
- SCH9 (YHR205W), serine/threonine protein kinase SCH9: Western blot, cellular response to proline
- TAT2 (YOL020W), aromatic amino acid transmembrane transporter TAT2: Western blot, cellular response to rapamycin; Western blot

Regulator gene: YNL183C, serine/threonine protein kinase NPR1
